Organism: Acinetobacter baumannii (strain SDF)

Sub-pathway: O-succinyl-L-homoserine from L-homoserine
Step 1 of 1: Homoserine O-succinyltransferase, gene metXS (ABSDF3033), UniProt B0VL51, EC 2.3.1.46
  L-homoserine + succinyl-CoA = O-succinyl-L-homoserine + CoA [RHEA:22008]
  Location: Cytoplasm
  Function: Transfers a succinyl group from succinyl-CoA to L-homoserine, forming succinyl-L-homoserine.
  Evidence for the pathway: by sequence model

Pathway: L-methionine biosynthesis via de novo pathway (amino-acid biosynthesis) in Acinetobacter baumannii (strain SDF).
